# Protoheme IX farnesyltransferase (gene CTAB, UniProt Q83GF8, HMDBP13651); also called Heme B farnesyltransferase, Heme O synthase

Organism: Tropheryma whipplei str. Twist
EC: 2.5.1.141
Specific function: Converts heme B (protoheme IX) to heme O by substitution of the vinyl group on carbon 2 of heme B porphyrin ring with a hydroxyethyl farnesyl side group.
Domains: UbiA (PF01040)

## Associated metabolites
Hydroxyethyl

## Pathways
Biosynthesis of cofactors (map01240); Biosynthesis of secondary metabolites (map01110); heme O biosynthesis; Oxidative phosphorylation (map00190); Porphyrin and chlorophyll metabolism (map00860)

## Gene Ontology
Biological process: heme O biosynthetic process
Cellular component: integral to membrane; plasma membrane
Molecular function: protoheme IX farnesyltransferase activity

## References
PMID 12902375